A lipid-related gene of Rattus norvegicus (LIPID MAPS Proteome Database).

EC Number: 1.1.1.146
Summary: catalyzes the interconversion of cortisol and cortisone; plays a role in glucocorticoid metabolism; may regulate blood pressure [RGD, Feb 2006]
Catalytic Activity: An 11-beta-hydroxysteroid + NADP(+) = an 11- oxosteroid + NADPH.
Function: Catalyzes reversibly the conversion of corticosterone to 11-dehydrocorticosterone.
Ptm: Glycosylated.
Similarity: Belongs to the short-chain dehydrogenases/reductases (SDR) family
Subcellular Location: Endoplasmic reticulum membrane; Single-pass type II membrane protein.
Subunit: Homodimer
Tissue Specificity: Liver, kidney, testis and placenta.
KEGG pathways: C21-Steroid hormone biosynthesis, progesterone => cortisol/cortisone; Chemical carcinogenesis; Metabolic pathways; Metabolism of xenobiotics by cytochrome P450; Steroid hormone biosynthesis
GO function: 11-beta-hydroxysteroid dehydrogenase (NADP+) activity (IEA); 11-beta-hydroxysteroid dehydrogenase [NAD(P)] activity (IDA); NADP binding (IDA); oxidoreductase activity (IDA); steroid binding (IPI)
GO process: cellular response to estradiol stimulus (IEP); glucocorticoid biosynthetic process (IDA); glucocorticoid catabolic process (IDA); metabolic process (IDA); phthalate metabolic process (IEP); regulation of pentose-phosphate shunt (IDA); response to nutrient levels (IEP)
GO component: apical part of cell (IDA); cytoplasm (IDA); integral component of membrane (IEA); intracellular membrane-bounded organelle (IDA); nuclear membrane (IDA); rough endoplasmic reticulum (IDA)
Domains: Glucose/ribitol dehydrogenase; NAD(P)-binding domain; Short-chain dehydrogenase/reductase SDR; Short-chain dehydrogenase/reductase, conserved site

Together, these records describe Hsd11b1, hydroxysteroid 11-beta dehydrogenase 1 (Rattus norvegicus).